fucoxanthin
Homo sapiens, Comparative Toxicogenomics Database, MeSH C025164

Fucoxanthin results in increased expression of mRNA:
- MT-CO1, MT-ND1, MT-ND5 (PMID 39947444)
- GJA1, GJB1 (PMID 19737546)

Fucoxanthin results in decreased expression of protein:
- BCL2, BIRC5, MCL1 (PMID 38444163)
- BCL2L1 (PMID 20594983)

Fucoxanthin results in decreased expression of mRNA:
- AKT1, BCL2, MTOR (PMID 35266250)

Fucoxanthin results in increased cleavage of protein:
- CASP3, CASP7 (PMID 20594983)
- PARP1 (PMID 38444163)

Fucoxanthin results in increased expression of protein:
- GJA1, GJB1 (PMID 19737546)
- HMOX1 (PMID 23358145)

Fucoxanthin results in increased activity of protein:
- DRD3, DRD4 (PMID 31323226)

Fucoxanthin results in decreased phosphorylation of protein:
- JAK2, STAT3 (PMID 38444163)

Fucoxanthin results in decreased activity of protein:
- MAOA, MAOB (PMID 31323226)

Fucoxanthin binds to protein:
- JAK2 (PMID 39719254)

Interactions in context:
- CDM-3008 inhibits the reaction [fucoxanthin inhibits the reaction [TNF protein results in increased expression of BAX protein]] (PMID 39719254)
- fucoxanthin inhibits the reaction [TNF protein results in increased expression of BAX protein] (PMID 39719254)
- CDM-3008 inhibits the reaction [fucoxanthin inhibits the reaction [TNF protein results in decreased expression of BCL2 protein]] (PMID 39719254)
- fucoxanthin inhibits the reaction [TNF protein results in decreased expression of BCL2 protein] (PMID 39719254)
- Acetylcysteine inhibits the reaction [fucoxanthin results in decreased expression of BCL2L1 protein] (PMID 20594983)
- BCL2L1 protein inhibits the reaction [fucoxanthin results in increased cleavage of PARP1 protein] (PMID 38444163)
- STAT3 protein inhibits the reaction [fucoxanthin results in decreased expression of BCL2L1 protein] (PMID 38444163)
- Acetylcysteine inhibits the reaction [fucoxanthin results in increased cleavage of CASP3 protein] (PMID 20594983)
- Acetylcysteine inhibits the reaction [fucoxanthin results in increased cleavage of CASP7 protein] (PMID 20594983)
- Mercury inhibits the reaction [fucoxanthin results in increased expression of COX1 mRNA] (PMID 39947444)
- CDM-3008 inhibits the reaction [fucoxanthin inhibits the reaction [TNF protein results in decreased expression of IL10 mRNA]] (PMID 39719254)
- CDM-3008 inhibits the reaction [fucoxanthin inhibits the reaction [TNF protein results in decreased expression of IL10 protein]] (PMID 39719254)
- fucoxanthin inhibits the reaction [TNF protein results in decreased expression of IL10 mRNA] (PMID 39719254)
- fucoxanthin inhibits the reaction [TNF protein results in decreased expression of IL10 protein] (PMID 39719254)
- CDM-3008 inhibits the reaction [fucoxanthin inhibits the reaction [TNF protein results in increased expression of IL1B mRNA]] (PMID 39719254)
- CDM-3008 inhibits the reaction [fucoxanthin inhibits the reaction [TNF protein results in increased expression of IL1B protein]] (PMID 39719254)
- fucoxanthin inhibits the reaction [TNF protein results in increased expression of IL1B mRNA] (PMID 39719254)
- fucoxanthin inhibits the reaction [TNF protein results in increased expression of IL1B protein] (PMID 39719254)
- CDM-3008 inhibits the reaction [fucoxanthin inhibits the reaction [TNF protein results in decreased expression of IL22 mRNA]] (PMID 39719254)
- CDM-3008 inhibits the reaction [fucoxanthin inhibits the reaction [TNF protein results in decreased expression of IL22 protein]] (PMID 39719254)
- fucoxanthin inhibits the reaction [TNF protein results in decreased expression of IL22 mRNA] (PMID 39719254)
- fucoxanthin inhibits the reaction [TNF protein results in decreased expression of IL22 protein] (PMID 39719254)
- CDM-3008 inhibits the reaction [fucoxanthin inhibits the reaction [TNF protein results in increased expression of IL6 mRNA]] (PMID 39719254)
- CDM-3008 inhibits the reaction [fucoxanthin inhibits the reaction [TNF protein results in increased expression of IL6 protein]] (PMID 39719254)
- fucoxanthin inhibits the reaction [IL6 protein results in increased phosphorylation of STAT3 protein] (PMID 38444163)
- fucoxanthin inhibits the reaction [TNF protein results in increased expression of IL6 mRNA] (PMID 39719254)
- fucoxanthin inhibits the reaction [TNF protein results in increased expression of IL6 protein] (PMID 39719254)
- CDM-3008 inhibits the reaction [fucoxanthin inhibits the reaction [TNF protein results in increased phosphorylation of JAK2 protein]] (PMID 39719254)
- fucoxanthin inhibits the reaction [TNF protein results in increased phosphorylation of JAK2 protein] (PMID 39719254)
- Mercury inhibits the reaction [fucoxanthin results in increased expression of ND1 mRNA] (PMID 39947444)
- Mercury inhibits the reaction [fucoxanthin results in increased expression of ND5 mRNA] (PMID 39947444)
- CDM-3008 inhibits the reaction [fucoxanthin inhibits the reaction [TNF protein results in increased expression of NOS2 mRNA]] (PMID 39719254)
- CDM-3008 inhibits the reaction [fucoxanthin inhibits the reaction [TNF protein results in increased expression of NOS2 protein]] (PMID 39719254)
- fucoxanthin inhibits the reaction [TNF protein results in increased expression of NOS2 mRNA] (PMID 39719254)
- fucoxanthin inhibits the reaction [TNF protein results in increased expression of NOS2 protein] (PMID 39719254)
- benzyloxycarbonylvalyl-alanyl-aspartyl fluoromethyl ketone inhibits the reaction [fucoxanthin results in increased cleavage of PARP1 protein] (PMID 38444163)
- STAT3 protein inhibits the reaction [fucoxanthin results in increased cleavage of PARP1 protein] (PMID 38444163)
- CDM-3008 inhibits the reaction [fucoxanthin inhibits the reaction [TNF protein results in increased expression of PTGS2 mRNA]] (PMID 39719254)
- CDM-3008 inhibits the reaction [fucoxanthin inhibits the reaction [TNF protein results in increased expression of PTGS2 protein]] (PMID 39719254)
- fucoxanthin inhibits the reaction [TNF protein results in increased expression of PTGS2 mRNA] (PMID 39719254)
- fucoxanthin inhibits the reaction [TNF protein results in increased expression of PTGS2 protein] (PMID 39719254)
- CDM-3008 inhibits the reaction [fucoxanthin inhibits the reaction [TNF protein results in increased phosphorylation of STAT3 protein]] (PMID 39719254)
- fucoxanthin inhibits the reaction [TNF protein results in increased phosphorylation of STAT3 protein] (PMID 39719254)

Effects on cell and tissue processes:
- fucoxanthin results in increased antioxidant activity, in Colon, Intestinal Mucosa, Epithelial Cells, Cell Line (PMID 39719254)
- BCL2L1 protein inhibits the reaction [fucoxanthin results in increased apoptotic process], in Melanocytes, Cell Line, Tumor (PMID 38444163)
- fucoxanthin results in increased apoptotic process, in Endometrium, Cell Line, Tumor (PMID 35266250)
- fucoxanthin results in increased apoptotic process, in Melanocytes, Cell Line, Tumor (PMID 38444163)
- fucoxanthin inhibits the reaction [Hydrogen Peroxide results in increased cell death], in Dermis, Fibroblasts (PMID 27590588)
- BCL2L1 protein inhibits the reaction [fucoxanthin results in decreased cell population proliferation], in Melanocytes, Cell Line, Tumor (PMID 38444163)
- benzyloxycarbonylvalyl-alanyl-aspartyl fluoromethyl ketone inhibits the reaction [fucoxanthin results in decreased cell population proliferation], in Melanocytes, Cell Line, Tumor (PMID 38444163)
- fucoxanthin results in decreased cell population proliferation, in Melanocytes, Cell Line, Tumor (PMID 38444163)
- STAT3 protein inhibits the reaction [fucoxanthin results in decreased cell population proliferation], in Melanocytes, Cell Line, Tumor (PMID 38444163)
- fucoxanthin results in decreased cellular metabolic process, in Endometrium, Cell Line, Tumor (PMID 35266250)
- fucoxanthin results in decreased cellular metabolic process, in Melanocytes, Cell Line, Tumor (PMID 38444163)
- fucoxanthin inhibits the reaction [Mercury results in increased lactate biosynthetic process], in Ovary, Granulosa Cells, Cell Line, Tumor (PMID 39947444)
- fucoxanthin results in increased NADH dehydrogenase (ubiquinone) activity, in Ovary, Granulosa Cells, Cell Line, Tumor (PMID 39947444)
- Mercury inhibits the reaction [fucoxanthin results in increased NADH dehydrogenase (ubiquinone) activity], in Ovary, Granulosa Cells, Cell Line, Tumor (PMID 39947444)
- fucoxanthin inhibits the reaction [Mercury results in increased negative regulation of ATP biosynthetic process], in Ovary, Granulosa Cells, Cell Line, Tumor (PMID 39947444)
- fucoxanthin inhibits the reaction [Mercury results in increased negative regulation of mitochondrial membrane potential], in Ovary, Granulosa Cells, Cell Line, Tumor (PMID 39947444)
- fucoxanthin inhibits the reaction [Mercury results in decreased palmitic acid biosynthetic process], in Ovary, Granulosa Cells, Cell Line, Tumor (PMID 39947444)
- [fucoxanthin results in increased activity of DRD3 protein] which results in increased positive regulation of adenylate cyclase-activating G protein-coupled receptor signaling pathway, in CHO Cells (PMID 31323226)
- [fucoxanthin results in increased activity of DRD4 protein] which results in increased positive regulation of adenylate cyclase-activating G protein-coupled receptor signaling pathway, in CHO Cells (PMID 31323226)
- fucoxanthin results in increased positive regulation of ATP biosynthetic process, in Ovary, Granulosa Cells, Cell Line, Tumor (PMID 39947444)
- fucoxanthin results in increased positive regulation of catalase activity, in Colon, Intestinal Mucosa, Epithelial Cells, Cell Line (PMID 39719254)
- fucoxanthin inhibits the reaction [fucoxanthin results in increased positive regulation of cytochrome-c oxidase activity], in Ovary, Granulosa Cells, Cell Line, Tumor (PMID 39947444)
- fucoxanthin results in increased positive regulation of cytochrome-c oxidase activity, in Ovary, Granulosa Cells, Cell Line, Tumor (PMID 39947444)
- fucoxanthin inhibits the reaction [Mercury results in decreased positive regulation of mitochondrial membrane permeability], in Ovary, Granulosa Cells, Cell Line, Tumor (PMID 39947444)
- fucoxanthin results in increased positive regulation of mitochondrial membrane potential, in Ovary, Granulosa Cells, Cell Line, Tumor (PMID 39947444)
- fucoxanthin inhibits the reaction [TNF protein results in increased positive regulation of reactive oxygen species biosynthetic process], in Colon, Intestinal Mucosa, Epithelial Cells, Cell Line (PMID 39719254)
- fucoxanthin results in increased positive regulation of receptor signaling pathway via JAK-STAT, in Colon, Intestinal Mucosa, Epithelial Cells, Cell Line (PMID 39719254)
- fucoxanthin inhibits the reaction [Hydrogen Peroxide results in increased reactive oxygen species biosynthetic process], in Dermis, Fibroblasts (PMID 27590588)
- fucoxanthin affects reactive oxygen species metabolic process, in Endometrium, Cell Line, Tumor, Intracellular Space (PMID 35266250)
- [fucoxanthin affects reactive oxygen species metabolic process] which results in increased abundance of Reactive Oxygen Species, in Endometrium, Cell Line, Tumor, Intracellular Space (PMID 35266250)
- fucoxanthin inhibits the reaction [Mercury results in decreased regulation of aerobic respiration], in Ovary, Granulosa Cells, Cell Line, Tumor (PMID 39947444)
- fucoxanthin affects regulation of mitochondrial membrane potential, in Endometrium, Cell Line, Tumor, Mitochondria (PMID 35266250)
- fucoxanthin results in increased succinate dehydrogenase activity, in Ovary, Granulosa Cells, Cell Line, Tumor (PMID 39947444)
- Mercury inhibits the reaction [fucoxanthin results in increased succinate dehydrogenase activity], in Ovary, Granulosa Cells, Cell Line, Tumor (PMID 39947444)
- fucoxanthin results in increased ubiquinol-cytochrome-c reductase activity, in Ovary, Granulosa Cells, Cell Line, Tumor (PMID 39947444)
- Mercury inhibits the reaction [fucoxanthin results in increased ubiquinol-cytochrome-c reductase activity], in Ovary, Granulosa Cells, Cell Line, Tumor (PMID 39947444)
